Organism: Methylorubrum extorquens (strain PA1) (Methylobacterium extorquens)

Sub-pathway: L-seryl-tRNA(Sec) from L-serine and tRNA(Sec)
Step 1 of 1: Serine--tRNA ligase, gene serS (Mext_4234), UniProt A9VY49, EC 6.1.1.11
  tRNA(Ser) + L-serine + ATP = L-seryl-tRNA(Ser) + AMP + diphosphate + H(+) [RHEA:12292]
  tRNA(Sec) + L-serine + ATP = L-seryl-tRNA(Sec) + AMP + diphosphate + H(+) [RHEA:42580]
  Location: Cytoplasm
  Evidence for the pathway: by sequence model

Pathway: selenocysteinyl-tRNA(Sec) biosynthesis (aminoacyl-trna biosynthesis) in Methylorubrum extorquens (strain PA1) (Methylobacterium extorquens).
